EC 1.14.19.56: 1H-pyrrole-2-carbonyl-[peptidyl-carrier protein] chlorinase

Reaction catalysed:
- (1H-pyrrole-2-carbonyl)-[peptidyl-carrier protein] + 2 FADH2 + 2 chloride + 2 O2 = (4,5-dichloro-1H-pyrrole-2-carbonyl)-[peptidyl-carrier protein] + 2 FAD + 4 H2O
Comments:
- The enzyme, characterized from the bacterium Pseudomonas protegens Pf-5, is a flavin-dependent chlorinase that participates in the biosynthesis of the antibacterial and antifungal compound pyoluteorin.
Class: Oxidoreductases (EC 1.-.-.-) > Acting on paired donors, with incorporation or reduction of molecular oxygen. The oxygen incorporated need not be derived from O2 (EC 1.14.-.-) > With oxidation of a pair of donors resulting in the reduction of molecular oxygen to two molecules of water (EC 1.14.19.-)
Rhea reactions: (1H-pyrrole-2-carbonyl)-[peptidyl-carrier protein] + 2 FADH2 + 2 chloride + 2 O2 = (4,5-dichloro-1H-pyrrole-2-carbonyl)-[peptidyl-carrier protein] + 2 FAD + 4 H2O (RHEA:56380)
Pathways recorded on its proteins:
- Antibiotic biosynthesis (1)

Swiss-Prot proteins (1 in 1 organisms):
- Pseudomonas fluorescens (strain ATCC BAA-477 / NRRL B-23932 / Pf-5): pltA (Q4KCZ0)
